Reaction: PMF (MNXM01) [side 1] + D-glucose (MNXM1364061) [side 2] + D-mannose (MNXM1364107) [side 1] = PMF (MNXM01) [side 2] + D-glucose (MNXM1364061) [side 1] + D-mannose (MNXM1364107) [side 2]
Mass and charge balanced. Transport between compartments.
Compounds:
- PMF (MNXM01; mnx:PMF), H, charge 1, SMILES [H+]
- D-glucose (MNXM1364061; chebi:4167), C6H12O6, charge 0, SMILES OC[C@H]1OC(O)[C@H](O)[C@@H](O)[C@@H]1O
- D-mannose (MNXM1364107; chebi:4208), C6H12O6, charge 0, SMILES OC[C@H]1OC(O)[C@@H](O)[C@@H](O)[C@@H]1O

The same reaction in each source database:
- ModelSEED: D-Glucose [outside] + H+ [inside] + D-Mannose [inside] = D-Glucose [inside] + H+ [outside] + D-Mannose [outside]

Names: glucose/mannose:H+ permease

Source identifiers: ModelSEED rxn05225
MetaNetX MNXR134812
